MNXR200135: reaction in the MetaNetX namespace

Reaction: H(+) + glycine betaine + H2O2 = betaine aldehyde hydrate + O2
Mass and charge balanced.
Compounds:
- H(+) (MNXM1; mnx:PROTON), H, charge 1, SMILES [H+]
- glycine betaine (MNXM289; chebi:17750), C5H11NO2, charge 0, SMILES C[N+](C)(C)CC(=O)[O-]
- H2O2 (MNXM732620; chebi:16240), H2O2, charge 0, SMILES [H]OO[H]
- betaine aldehyde hydrate (MNXM7131; chebi:15870), C5H14NO2, charge 1, SMILES C[N+](C)(C)CC(O)O
- O2 (MNXM735438; chebi:15379), O2, charge 0, SMILES O=O

The same reaction in each source database:
- MetaCyc RXN-23577: betaine aldehyde hydrate + dioxygen => glycine betaine + hydrogen peroxide + H+
